hsa-miR-1179
Mus musculus, miRTarBase

Content: experimentally tested microRNA to target interactions; genes are those of the organism named

Weak evidence from HITS-CLIP聽, PMID 24038734 (1):
Dmpk
